Type: chemical
Organism: Homo sapiens

Targets:
1. [this chemical] up-regulates AMPK (complex) by chemical activation. PMID 21399626
2. [this chemical] up-regulates the activity of P2RY1 by chemical activation. PMID 31160049
3. [this chemical] up-regulates the activity of P2RY12 by chemical activation. PMID 31160049
4. [this chemical] up-regulates the activity of P2RY13 by chemical activation. PMID 31160049
5. [this chemical] up-regulates PRKAG1 by chemical activation; target in AMPK. PMID 21399626
6. [this chemical] down-regulates the activity of PRPS1 by chemical inhibition. PMID 29074724

Regulator: ADP
Identifier: CHEBI:16761